Curated chemical-gene interactions, Comparative Toxicogenomics Database
Organism: Bos taurus

The compound results in increased phosphorylation of protein:
- MAPK1, MAPK3 (PMID 15615701)

The compound results in increased activity of protein:
- NOS3 (PMID 15615701)

Interactions in context:
- 5,11-diethyl-5,6,11,12-tetrahydrochrysene-2,8-diol inhibits the reaction [the compound results in increased phosphorylation of MAPK1 protein] (PMID 15615701)
- 5,11-diethyl-5,6,11,12-tetrahydrochrysene-2,8-diol inhibits the reaction [the compound results in increased phosphorylation of MAPK3 protein] (PMID 15615701)
- Fulvestrant inhibits the reaction [the compound results in increased activity of NOS3 protein] (PMID 15615701)

Compound: 2,3-bis(4-hydroxyphenyl)-propionitrile (MeSH C486182)
